microRNA: hsa-miR-182-5p
Species: Homo sapiens
Database: miRTarBase
Content: experimentally tested microRNA to target interactions; genes are those of the organism named

Repressed targets with strong evidence (62):
- ADCY6 (adenylate cyclase 6): Luciferase reporter assay (site CTCTTCCTCTTCTGTTGCCAAA, GAGAATGTTTCCATGTGCCAAA); Luciferase reporter assay, qRT-PCR; PMID 17597072, 20656788
- APLN (apelin): Luciferase reporter assay, Western blotting, qRT-PCR (site AGCAAGAGGUUGUUUUUGCCAAG); PMID 32099369
- ARRDC3 (arrestin domain containing 3): Luciferase reporter assay; PMID 27109471
- ATF1 (activating transcription factor 1): Luciferase reporter assay; PMID 23249749
- BARD1 (BRCA1 associated RING domain 1): Luciferase reporter assay; PMID 23249749
- BCL2 (BCL2 apoptosis regulator): Flow, Luciferase reporter assay, qRT-PCR, Western blot (site GAAUCAGCUAUUUACUGCCAAAG, AAAUCCGACCACUAAUUGCCAAG); PMID 22848417
- BDNF (brain derived neurotrophic factor): qRT-PCR, Western blotting (site UGUGGUUUGUUGCCGUUGCCAAG); Luciferase reporter assay, qRT-PCR (site UGUGGUUUGUUGCCGUUGCCAAG); PMID 23704927, 25955435
- CADM1 (cell adhesion molecule 1): Luciferase reporter assay, qRT-PCR, Western blot; PMID 24445397
- CASP2 (caspase 2): Luciferase reporter assay, Western blotting, Microarray, qRT-PCR, Flow cytometry, ELISA; PMID 31897103
- CCND2 (cyclin D2): Flow, Luciferase reporter assay, qRT-PCR, Western blot (site GUUGUUCCCCCAGCCUGCCAAAU, GAAGAAAUCCUAGUAUGCCAAAA); PMID 22848417
- CDKN1B (cyclin dependent kinase inhibitor 1B): Luciferase reporter assay; PMID 23249749
- CHEK2 (checkpoint kinase 2): Luciferase reporter assay; PMID 23249749
- CHL1 (cell adhesion molecule L1 like): Luciferase reporter assay/QRTPCR, /Western blot; PMID 24971532
- CLOCK (clock circadian regulator): Luciferase reporter assay, qRT-PCR; PMID 20656788
- CREB1 (cAMP responsive element binding protein 1): GFP reporter assay (site AUGAAGAAGUGUUGAUUGCCAAA, AUGAAGAAGUGUUGAAUCCGATA); PMID 22325466
- CREB5 (cAMP responsive element binding protein 5): Luciferase reporter assay; PMID 23249749
- CYLD (CYLD lysine 63 deubiquitinase): Luciferase reporter assay, qRT-PCR, Western blot (site UUUAAAAAUUUCUHUUUHCCAAA); PMID 23006329
- DLL4 (delta like canonical Notch ligand 4): Luciferase reporter assay, qRT-PCR, Western blotting; PMID 31996265
- FBXW7 (F-box and WD repeat domain containing 7): Luciferase reporter assay, Western blot (site TTTTTTTTTTTTTTTTGCCAAC, TTTTTTTTTTTTTTTAGCGAAC); PMID 25269767
- FGF9 (fibroblast growth factor 9): Luciferase reporter assay, Western blot (site UCAGCUCCACUGUUGCCAAA, UCAGCUCCACUGUUGGGUUA); Luciferase reporter assay, Western blot, microarray; PMID 22917588, 32102688
- FLOT1 (flotillin 1): Immunohistochemistry, qRT-PCR, Western blot, luciferase reporter assays; PMID 24886554
- FOXF2 (forkhead box F2): Luciferase reporter assay (site UAUGUAUACUUUUACAGUUUGCCAAA); PMID 23383207
- FOXO1 (forkhead box O1): qRT-PCR, Luciferase reporter assay, Western blot; Luciferase reporter assay, Western blotting, qRT-PCR (site UGCCAAA); PMID 19574223, 34950682
- FOXO3 (forkhead box O3): Luciferase reporter assay, Western blot (site UACAGAGAAAACCCUUUGCCAAA, UCAGCUCUCCACUCAUUGCCAAA); Luciferase reporter assay; Luciferase reporter assay, Western blot, Other; PMID 19188590, 23262295, 19935707
- GPX4 (glutathione peroxidase 4): Luciferase reporter assay, Western blotting, qRT-PCR, In situ hybridization (site UGGUGGGGCAGUCCUGAGGACCUGGCGUGCAUCCCUGCCGGAG); PMID 33116120
- GREM1 (gremlin 1, DAN family BMP antagonist): Luciferase reporter assay, qRT-PCR (site GCCAAATCCAGGTGCACCCAGCATGTCCTA); PMID 33962391
- GSK3B (glycogen synthase kinase 3 beta): Immunohistochemistry, Luciferase reporter assay, Microarray, qRT-PCR, Western blot; PMID 24335145, 33468167
- HOXA9 (homeobox A9): PAR-CLIP, luciferasereporterassay, westernblotting, qrt-pcr; PMID 31906958
- LRRC4 (leucine rich repeat containing 4): qRT-PCR, Immunohistochemistry, Luciferase reporter assay (site CCAUGAAUUUGUACUGUGCCAAAA); PMID 24404152
- MITF (melanocyte inducing transcription factor): Luciferase reporter assay (site CAAACCTTCTGACTTTGCCAAA, TATTTATTTCTTTTTTGCCAAA); Flow, Luciferase reporter assay, qRT-PCR, Western blot (site UUAUUUAUUUCUUUUUUGCCAAA, AUGGAGUGACCAAAAUGCCAAAA); Luciferase reporter assay, Western blot, Flow, qRT-PCR, Other (site UUAUUUAUUUCUUUUUUGCCAAA, AUGGAGUGACCAAAAUGCCAAAA); Luciferase reporter assay, Western blot, Flow, qRT-PCR, Other; PMID 17597072, 22848417, 19188590, 19935707
- MTSS1 (MTSS I-BAR domain containing 1): Luciferase reporter assay; Luciferase reporter assay (site UGAUUUUUCUGAAGGUGCCAAAU, UGAAUAAAUAAAAUGUUGCCAAA); Luciferase reporter assay (site AAUCUGAAUAAAUAAAAUGUUGCCAAA); PMID 22322863, 22681717, 23383207, 23474751
- NDRG1 (N-myc downstream regulated 1): Luciferase reporter assay (site UCAGAGACACCAAACUGCCAAAA); PMID 23874837
- NOX4 (NADPH oxidase 4): Western blotting, qRT-PCR, Immunohistochemistry (IHC), Immunofluorescence, ELISA (site AAACCGT); PMID 37737899
- NRN1 (neuritin 1): Luciferase reporter assay; PMID 26622652
- NTM (neurotrimin): Luciferase reporter assay, Western blot (site CUGUGUGACCUCUCUGUUGCCAGG, CUGUGUGACCUCUCUGUACGGAGG); PMID 22917588
- PAX6 (paired box 6): Western blotting, qRT-PCR, Flow cytometry (site AGCUACUGCCAUUUC); PMID 32875669
- PCDH8 (protocadherin 8): Luciferase reporter assay; PMID 27246830
- PDCD4 (programmed cell death 4): Luciferase reporter assay, qRT-PCR, Western blot; Luciferase reporter assay (site UCUGUGCUAAUUUAAACUGCCAAA, UCUGUGCUAAUUUAATCACGGTTA); PMID 23296900, 23877371
- PDK4 (pyruvate dehydrogenase kinase 4): Luciferase reporter assay, qRT-PCR, Western blot; PMID 27396327
- PFN1 (profilin 1): Luciferase reporter assay (site CAUACCCCUUAUUGCUGCCAAAA); PMID 23430586
- PLD1 (phospholipase D1): Immunofluorescence, Western blot; PMID 26787840
- PTEN (phosphatase and tensin homolog): Luciferase reporter assay, Microarray, qRT-PCR, Western blot (site CTGCAATAGATCGCATACTGGGAGGACC, CTGCAATAGATCGCATACTGGGAAAAAA); PMID 24867318
- RAD17 (RAD17 checkpoint clamp loader component): Luciferase reporter assay; PMID 23249749
- RARG (retinoic acid receptor gamma): Luciferase reporter assay, Western blot (site AUGAGCUCCUUGUUUUUGCCAAA, CAGUUUGUAUUUAGCUGCCAAAU); PMID 19782699
- RECK (reversion inducing cysteine rich protein with kazal motifs): Luciferase reporter assay, qRT-PCR, Western blot (site CUGCUACUUAUAUAAUUGCCAAA, CUGCUACUUAUAUAAGGTACAAA); Luciferase reporter assay (site gcugcuacuuauauaauugccaaa); Luciferase reporter assay (site GCUGCUACUUAUAUAAUUGCCAAA); qRT-PCR, Western blot; PMID 23333633, 23226455, 23383207, 26609496
- SATB2 (SATB homeobox 2): Luciferase reporter assay, QRTPCR, Western blot; PMID 24884732
- SMAD4 (SMAD family member 4): Luciferase reporter assay (site aacuucaguuuuauuuuugccaag, uugcucccuucguuauugccaac); PMID 23226455
- SMARCD3 (SWI/SNF related BAF chromatin remodeling complex subunit D3): Luciferase reporter assay; PMID 23249749
- SNAI2 (snail family transcriptional repressor 2): Luciferase reporter assay; PMID 23354685
- TCEAL7 (transcription elongation factor A like 7): Luciferase reporter assay, qRT-PCR, Western blot (site UCUGCAUCUUCUCAC-UUGCCAAA); PMID 24021963
- THBS1 (thrombospondin 1): Luciferase reporter assay (site ccucccAUUUUUACUAUUGCCAAu); PMID 24053448
- TIAM1 (TIAM Rac1 associated GEF 1): Luciferase reporter assay, qRT-PCR, Western blot; PMID 25973950
- TP53BP1 (tumor protein p53 binding protein 1): Luciferase reporter assay; PMID 23249749
- TP53INP1 (tumor protein p53 inducible nuclear protein 1): Luciferase reporter assay, qRT-PCR, Western blot; PMID 24447717
- TRIM8 (tripartite motif containing 8): Luciferase reporter assay, qRT-PCR, Western blot; PMID 28280352
- TSC22D3 (TSC22 domain family member 3): Luciferase reporter assay, qRT-PCR; PMID 20656788
- UBAC2 (UBA domain containing 2): Luciferase reporter assay, Western blotting, Immunohistochemistry (IHC), Immunofluorescence, In situ hybridization, Flow cytometry; PMID 32913183
- UCA1 (urothelial cancer associated 1): Luciferase reporter assay, Western blotting, Immunoprecipitaion (IP), Immunofluorescence, qRT-PCR, Flow cytometry; PMID 31996265
- ULBP2 (UL16 binding protein 2): Luciferase reporter assay, qRT-PCR, Western blot (site UUCACUGCCUUGAUUCCUUUUGCCAAC); PMID 23956116
- UQCRFS1 (ubiquinol-cytochrome c reductase, Rieske iron-sulfur polypeptide 1): Flow, Luciferase reporter assay, qRT-PCR, Western blot; PMID 27476169
- ZFAND4 (zinc finger AN1-type containing 4): Immunofluorescence, Immunohistochemistry, Luciferase reporter assay, Microarray, qRT-PCR, Western blot (site UUUGUUCGACUCUAAAAGAUUUGCCAAA, UUUGUUCGACUCUAAAAGAUUUAAAAAA); Immunofluorescence, Immunohistochemistry, Luciferase reporter assay, Microarray, qRT-PCR, Western blot; PMID 25682742
- ZFP36 (ZFP36 zinc finger CCCH-type): Luciferase reporter assay, Western blotting, qRT-PCR, Immunohistochemistry (IHC) (site CAAGUAGCCAAAGCCGUUGCCAAA); PMID 36148947

Tested and not found to be a functional target (1):
- CDKN1A (cyclin dependent kinase inhibitor 1A): qRT-PCR, Luciferase reporter assay, Western blot; PMID 20190813

Weak evidence from CLASH, PMID 23622248 (43):
LSM14A, BAG1, PCOLCE2, NUFIP2, SEC61A2, SLC25A14, RAB3IP, RBM12, CENPS, TTC28, RPS4X, ACVR1B, ETV3, GNL1, USP16, RPL5, STAG2, ATP13A3, ANO6, RLF, ACTN4, TMEM184C, C1orf174, CISD2, SNRPA1,
FMNL3, RBM15B, UBA1, RCC2, ATP5PO, VPS51, CASC3, TUBA1B, CNOT12, UBP1, PIK3C2A, LBR, RPS3, PRKAA2, BRIP1, ERO1A, CBX6, EVI5

Weak evidence from HITS-CLIP, PMID 19536157 (1):
FAM193A

Weak evidence from HITS-CLIP, PMID 23313552 (5):
BRWD1, NR3C1, USP5, ZFAND1, ZNF185

Weak evidence from HITS-CLIP, PMID 23824327 (17):
ANKRD36, CPE, EIF4EBP2, EXOSC2, GABRB1, GID4, GK5, KDM5A, KLHL27, NOTCH2, NPTX1, PLEKHA8, PPM1L, SLC11A1, STK17B, TRAPPC3L, ZNF831

Weak evidence from HITS-CLIP, PMID 27418678 (2):
LRTM1, TMEM182

Weak evidence from HITS-CLIP, PMID 28735896 (2):
RGS2, PFKFB3

Weak evidence from Microarray, PMID 19569050 (1):
EP300

Weak evidence from PAR-CLIP, PMID 20371350 (6):
- LZIC (leucine zipper and CTNNBIP1 domain containing)
- NUP50 (nucleoporin 50)
- SYNGR2 (synaptogyrin 2)
- TMEM170B (transmembrane protein 170B)
- TNFRSF10A (TNF receptor superfamily member 10a)
- TUBD1 (tubulin delta 1)

Weak evidence from PAR-CLIP, PMID 21572407 (14):
QSER1, MIGA1, ECHDC1, CRAMP1, MORF4L1, MAP3K3, CITED2, SYDE2, INCENP, DDAH1, IGF1R, NUP43, PPP1R12A, PNISR

Weak evidence from PAR-CLIP, PMID 22012620 (6):
MALT1, PODXL, SYNM, TNRC6A, TRIM71, UBE2D4

Weak evidence from PAR-CLIP, PMID 22100165 (2):
CTNNA3, RASA2

Weak evidence from PAR-CLIP, PMID 23446348 (3):
RPS23 SESN2 RPL7L1

Weak evidence from PAR-CLIP, PMID 23592263 (9):
- STOML3 (stomatin like 3)
- CCL22 (C-C motif chemokine ligand 22)
- GPR156 (G protein-coupled receptor 156)
- ATXN1L (ataxin 1 like)
- SERPINH1 (serpin family H member 1)
- KLHL28 (kelch like family member 28)
- SIN3B (SIN3 transcription regulator family member B)
- PITPNM3 (PITPNM family member 3)
- PPP1R11 (protein phosphatase 1 regulatory inhibitor subunit 11)

Weak evidence from PAR-CLIP, PMID 24398324 (3):
ACER2, CASTOR2, MBD4

Weak evidence from PAR-CLIP, PMID 26701625 (8):
AMMECR1L ATP8A2 NFIC NPM1 RAB5B S100A16 SH3BGRL3 ZFP36L1

Weak evidence from PAR-CLIP, PMID 27292025 (3):
IL31RA, LOX, PLAGL2

Weak evidence from qRT-PCR, PMID 26847831 (1):
- CUL5 (cullin 5)
